References for The Major Facilitator Superfamily (MFS) (TC 2.A.1) (part 5 of 8)

López, D.M., L. Kählau, K.E.J. Jungnickel, C. Löw, and M. Damme. (2020). Characterization of the complex of the lysosomal membrane transporter MFSD1 and its accessory subunit GLMP. FASEB J. [Epub: Ahead of Print]
López-Errasquín, E., M.T. González-Jaén, C. Callejas, and C. Vázquez. (2006). A novel MFS transporter encoding gene in Fusarium verticillioides probably involved in iron-siderophore transport. Mycol Res 110: 1102-1110.
López-Igual, R., S. Lechno-Yossef, Q. Fan, A. Herrero, E. Flores, and C.P. Wolk. (2012). A major facilitator superfamily protein, HepP, is involved in formation of the heterocyst envelope polysaccharide in the cyanobacterium Anabaena sp. strain PCC 7120. J. Bacteriol. 194: 4677-4687.
Lorca, G.L., R.D. Barabote, V. Zlotopolski, C. Tran, B. Winnen, R.N. Hvorup, A.J. Stonestrom, E. Nguyen, L.W. Huang, D.S. Kim, and M.H. Saier, Jr. (2007). Transport capabilities of eleven gram-positive bacteria: comparative genomic analyses. Biochim. Biophys. Acta. 1768: 1342-1366.
Löscher, W., M. Gillard, Z.A. Sands, R.M. Kaminski, and H. Klitgaard. (2016). Synaptic Vesicle Glycoprotein 2A Ligands in the Treatment of Epilepsy and Beyond. CNS Drugs 30: 1055-1077.
Löw, C., K. Bartels, T. Lasitza-Male, and H. Hofmann. (2021). Single-Molecule FRET of Membrane Transport Proteins. Chembiochem. [Epub: Ahead of Print]
Lu, C.W., T.Y. Lin, K.C. Yeh, P.W. Hsieh, K.M. Chiu, M.Y. Lee, and S.J. Wang. (2025). Reduction in presynaptic glutamate release and the prevention of glutamate excitotoxicity by lupeol in rats. Neurochem Int 185: 105951. [Epub: Ahead of Print]
Lu, Y., Y. Bai, W. Li, Z. Zhou, H. Lai, X. Hu, T. Yang, C. Wang, Y. Chen, K. Gan, K. Li, H. Ma, L. Shen, and D. He. (2025). Mechanical Stimulation Induces Yap Mediated OCTN2 Transcription to Enhance Carnitine Metabolism in Sarcopenia. J Cachexia Sarcopenia Muscle 16: e70052.
Lubitz, D., J.M. Jorge, F. Pérez-García, H. Taniguchi, and V.F. Wendisch. (2016). Roles of export genes cgmA and lysE for the production of L-arginine and L-citrulline by Corynebacterium glutamicum. Appl. Microbiol. Biotechnol. 100: 8465-8474.
Luo, Y. and L. Nan. (2024). Genome-wide identification of high-affinity nitrate transporter 2 (NRT2) gene family under phytohormones and abiotic stresses in alfalfa (Medicago sativa). Sci Rep 14: 31920.
Luo, Y., Z. Akhatayeva, C. Mao, F. Jiang, Z. Guo, H. Xu, and X. Lan. (2023). The ovine gene: mRNA expression, InDel mutations, and growth trait associations. Front Vet Sci 10: 1134903.
Ma, Y., J. Patel, and R.J. Parry. (2000). A novel valanimycin-resistance determinant (vlmF) from Streptomyces viridifaciens MG456-hF10. Microbiology 146(Pt2): 345-352.
Ma, Y., X. Chen, T. Diao, Y. Leng, X. Lai, and X. Wei. (2022). The Effect of Ferulic Acid-Grafted Chitosan (FA-g-CS) on the Transmembrane Transport of Anthocyanins by and. Foods 11:.
MacMillan, S.V., D.A. Alexander, D.E. Culham, H.J. Kunte, E.V. Marshall, D. Rochon, and J.M. Wood. (1999). The ion coupling and organic substrate specificities of osmoregulatory transporter ProP in Escherichia coli. Biochim. Biophys. Acta 1420: 30-44.
Madej, M.G., S.N. Soro, and H.R. Kaback. (2012). Apo-intermediate in the transport cycle of lactose permease (LacY). Proc. Natl. Acad. Sci. USA 109: E2970-2978.
Magalhães, F., V. Vidgren, L. Ruohonen, and B. Gibson. (2016). Maltose and maltotriose utilisation by group I strains of the hybrid lager yeast Saccharomyces pastorianus. FEMS Yeast Res 16:.
Mahesan, A., G. Kamila, P. Choudhary, P. Jauhari, B. Chakrabarty, A. Kumar, and S. Gulati. (2023). Novel Gene Mutation: A Rare Case of Delayed Myelination with Dysthyroidism,v Allan-Herndon-Dudley Syndrome. Neurol India 71: 1282-1283.
Mahrhold, S., A. Rummel, H. Bigalke, B. Davletov, and T. Binz. (2006). The synaptic vesicle protein 2C mediates the uptake of botulinum neurotoxin A into phrenic nerves. FEBS Lett. 580: 2011-2014.
Majumder, P., S. Ahmed, P. Ahuja, A. Athreya, R. Ranjan, and A. Penmatsa. (2023). Cryo-EM structure of antibacterial efflux transporter QacA from Staphylococcus aureus reveals a novel extracellular loop with allosteric role. EMBO. J. e113418. [Epub: Ahead of Print]
Majumder, P., S. Khare, A. Athreya, N. Hussain, A. Gulati, and A. Penmatsa. (2019). Dissection of Protonation Sites for Antibacterial Recognition and Transport in QacA, a Multi-Drug Efflux Transporter. J. Mol. Biol. [Epub: Ahead of Print]
Makuc, J., S. Paiva, M. Schauen, R. Krämer, B. André, M. Casal, C. Leão, and E. Boles. (2001). The putative monocarboxylate permeases of the yeast Saccharomyces cerevisiae do not transport monocarboxylic acids across the plasma membrane. Yeast 18: 1131-1143.
Mallik, D., S. Pal, and A.S. Ghosh. (2018). Involvement of AmpG in mediating a dynamic relationship between serine β-lactamase induction and biofilm-forming ability of Escherichia coli. FEMS Microbiol. Lett. 365:.
Mallonee, D.H. and P.B. Hylemon. (1996). Sequencing and expression of a gene encoding a bile acid transporter from Eubacterium sp. strain VPI 12708. J. Bacteriol. 178: 7053-7058.
Mandal A., Kumar A., Singh A., Lynn AM., Kapoor K. and Prasad R. (2012). A key structural domain of the Candida albicans Mdr1 protein. Biochem J. 445(3):313-22.
Mandal, A.K. and D.B. Mount. (2019). Interaction Between ITM2B and GLUT9 Links Urate Transport to Neurodegenerative Disorders. Front Physiol 10: 1323.
Manel, N., F.J. Kim, S. Kinet, N. Taylor, M. Sitbon, and J.-L. Battini. (2003). The ubiquitous glucose transporter GLUT-1 is a receptor for HTLV. Cell 115: 449-459.
Manolescu, A., A.M. Salas-Burgos, J. Fischbarg, and C.I. Cheeseman. (2005). Identification of a hydrophobic residue as a key determinant of fructose transport by the facilitative hexose transporter SLC2A7 (GLUT7). J. Biol. Chem. 280: 42978-42983.
Mansfield, T.A., N.P. Schultes, and G.S. Mourad. (2009). AtAzg1 and AtAzg2 comprise a novel family of purine transporters in Arabidopsis. FEBS Lett. 583: 481-486.
Marchi, E., T. Lodi, and C. Donnini. (2007). KNQ1, a Kluyveromyces lactis gene encoding a transmembrane protein, may be involved in iron homeostasis. FEMS Yeast Res 7: 715-721.
Mardones, L., V. Ormazabal, X. Romo, C. Jaña, P. Binder, E. Peña, M. Vergara, and F.A. Zúñiga. (2011). The glucose transporter-2 (GLUT2) is a low affinity dehydroascorbic acid transporter. Biochem. Biophys. Res. Commun. 410: 7-12.
Marger, M.D. and M.H. Saier, Jr. (1993). A major superfamily of transmembrane facilitators that catalyse uniport, symport and antiport. Trends Biochem. Sci. 18: 13-20.
Mariotta L., Ramadan T., Singer D., Guetg A., Herzog B., Stoeger C., Palacin M., Lahoutte T., Camargo SM. and Verrey F. (2012). T-type amino acid transporter TAT1 (Slc16a10) is essential for extracellular aromatic amino acid homeostasis control. J Physiol. 590(Pt 24):6413-24.
Marklevitz, J. and L.K. Harris. (2016). Prediction driven functional annotation of hypothetical proteins in the major facilitator superfamily of S. aureus NCTC 8325. Bioinformation 12: 254-262.
Martín-Venegas, R., M.J. Rodríguez-Lagunas, P.A. Geraert, and R. Ferrer. (2007). Monocarboxylate transporter 1 mediates DL-2-Hydroxy-(4-methylthio)butanoic acid transport across the apical membrane of Caco-2 cell monolayers. J. Nutr. 137: 49-54.
Martin, V.J. and W.W. Mohn. (2000). Genetic investigation of the catabolic pathway for degradation of abietane diterpenoids by Pseudomonas abietaniphila BKME-9. J. Bacteriol. 182: 3784-3793.
Martinez-Garriga, B., T. Vinuesa, J. Hernandez-Borrell, and M. Viñas. (2007). The contribution of efflux pumps to quinolone resistance in Streptococcus pneumoniae clinical isolates. Int. J. Med. Microbiol. 297: 187-195.
Martinez-Jéhanne, V., L. du Merle, C. Bernier-Fébreau, C. Usein, A. Gassama-Sow, A.A. Wane, M. Gouali, M. Damian, A. Aïdara-Kane, Y. Germani, A. Fontanet, B. Coddeville, Y. Guérardel, and C. Le Bouguénec. (2009). Role of deoxyribose catabolism in colonization of the murine intestine by pathogenic Escherichia coli strains. Infect. Immun. 77: 1442-1450.
Martinussen, J., C. Sørensen, C.B. Jendresen, and M. Kilstrup. (2010). Two nucleoside transporters in Lactococcus lactis with different substrate specificities. Microbiology 156: 3148-3157.
Maruyama, S.Y., M. Ito, Y. Ikami, Y. Okitsu, C. Ito, K. Toshimori, W. Fujii, and K. Yogo. (2016). A critical role of solute carrier 22a14 in sperm motility and male fertility in mice. Sci Rep 6: 36468.
Massa López, D., M. Thelen, F. Stahl, C. Thiel, A. Linhorst, M. Sylvester, I. Hermanns-Borgmeyer, R. Lüllmann-Rauch, W. Eskild, P. Saftig, and M. Damme. (2019). The lysosomal transporter MFSD1 is essential for liver homeostasis and critically depends on its accessory subunit GLMP. Elife 8:.
Masureel M., Martens C., Stein RA., Mishra S., Ruysschaert JM., Mchaourab HS. and Govaerts C. (2014). Protonation drives the conformational switch in the multidrug transporter LmrP. Nat Chem Biol. 10(2):149-55.
Mateoc, T., A.L. Dumitrascu, C. Flangea, D. Puscasiu, T. Vlad, R. Popescu, C. Marina, and D.C. Vlad. (2025). SGLT2 Inhibitors: From Structure-Effect Relationship to Pharmacological Response. Int J Mol Sci 26:.
Matherly LH., Wilson MR. and Hou Z. (2014). The major facilitative folate transporters solute carrier 19A1 and solute carrier 46A1: biology and role in antifolate chemotherapy of cancer. Drug Metab Dispos. 42(4):632-49.
Matherly, L.H., M. Schneider, A. Gangjee, and Z. Hou. (2022). Biology and therapeutic applications of the proton-coupled folate transporter. Expert Opin Drug Metab Toxicol 1-12. [Epub: Ahead of Print]
Mathews, E.A., G.P. Mullen, J. Hodgkin, J.S. Duerr, and J.B. Rand. (2012). Genetic interactions between UNC-17/VAChT and a novel transmembrane protein in Caenorhabditis elegans. Genetics 192: 1315-1325.
Mathiesen, B.K., L.M. Miyakoshi, C.R. Cederroth, E. Tserga, C. Versteegh, P.A.R. Bork, N.L. Hauglund, R.S. Gomolka, Y. Mori, N.K. Edvall, S. Rouse, K. Møllgård, J.R. Holt, M. Nedergaard, and B. Canlon. (2023). Delivery of gene therapy through a cerebrospinal fluid conduit to rescue hearing in adult mice. Sci Transl Med 15: eabq3916.
Maulén, N.P., E.A. Henríquez, S. Kempe, J.G. Cárcamo, A. Schmid-Kotsas, M. Bachem, A. Grünert, M.E. Bustamante, F. Nualart, and J.C. Vera. (2003). Up-regulation and polarized expression of the sodium-ascorbic acid transporter SVCT1 in post-confluent differentiated CaCo-2 cells. J. Biol. Chem. 278: 9035-9041.
Mauri, A., A. Duse, G. Palm, R. Previtali, S.M. Bova, S. Olivotto, S. Benedetti, F. Coscia, P. Veggiotti, and C. Cereda. (2022). Molecular Genetics of GLUT1DS Italian Pediatric Cohort: 10 Novel Disease-Related Variants and Structural Analysis. Int J Mol Sci 23:.
Maurya, P., M. Kumar, R. Jain, H.T. Abdulhameed Almuqdadi, H. Singh, A. Gupta, C. Arenz, N.A. Gaur, and S. Singh. (2024). Expression of major facilitator superfamily protein in transporters - Δ identifies a drug transporter. Future Microbiol 1-15. [Epub: Ahead of Print]
Mayerl, S., M. Schmidt, D. Doycheva, V.M. Darras, S.S. Hüttner, A. Boelen, T.J. Visser, C. Kaether, H. Heuer, and J. von Maltzahn. (2018). Thyroid Hormone Transporters MCT8 and OATP1C1 Control Skeletal Muscle Regeneration. Stem Cell Reports. [Epub: Ahead of Print]
McClung, D.J., A. Calixto, M.N. Mosera, R. Kumar, E.L. Neidle, and K.T. Elliott. (2016). Novel heterologous bacterial system reveals enhanced susceptibility to DNA damage mediated by yqgF, a nearly ubiquitous and often essential gene. Microbiology 162: 1808-1821.
McCulloch, K.A., Y.B. Qi, S. Takayanagi-Kiya, Y. Jin, and S.J. Cherra, 3rd. (2017). Novel Mutations in Synaptic Transmission Genes Suppress Neuron.al Hyperexcitation in. G3 (Bethesda) 7: 2055-2063.
McGee, S.L. and M. Hargreaves. (2006). Exercise and skeletal muscle glucose transporter 4 expression: molecular mechanisms. Clin Exp Pharmacol Physiol 33: 395-399.
Meier, A., H. Erler, and E. Beitz. (2018). Targeting Channels and Transporters in Protozoan Parasite Infections. Front Chem 6: 88.
Meixner, E., U. Goldmann, V. Sedlyarov, S. Scorzoni, M. Rebsamen, E. Girardi, and G. Superti-Furga. (2020). A substrate-based ontology for human solute carriers. Mol Syst Biol 16: e9652.
Meyer, K., M. Kirchner, B. Uyar, J.Y. Cheng, G. Russo, L.R. Hernandez-Miranda, A. Szymborska, H. Zauber, I.M. Rudolph, T.E. Willnow, A. Akalin, V. Haucke, H. Gerhardt, C. Birchmeier, R. Kühn, M. Krauss, S. Diecke, J.M. Pascual, and M. Selbach. (2018). Mutations in Disordered Regions Can Cause Disease by Creating Dileucine Motifs. Cell. [Epub: Ahead of Print]
Meyer, M.J., A. Tuerkova, S. Römer, C. Wenzel, T. Seitz, J. Gaedcke, S. Oswald, J. Brockmöller, B. Zdrazil, and M.V. Tzvetkov. (2020). Drug Metab Dispos. [Epub: Ahead of Print]
Meyer, M.J., P.C.F. Schreier, M. Basaran, S. Vlasova, T. Seitz, J. Brockmöller, B. Zdrazil, and M.V. Tzvetkov. (2022). Amino acids in transmembrane helix 1 confer major functional differences between human and mouse orthologs of the polyspecific membrane transporter OCT1. J. Biol. Chem. 101974. [Epub: Ahead of Print]
Meyer-Tönnies, M.J. and M.V. Tzvetkov. (2023). The end of the beginning in understanding SLC22 polyspecificity. Trends Pharmacol Sci 44: 397-399.
Michel, L., A. Bachelard, and C. Reimmann. (2007). Ferripyochelin uptake genes are involved in pyochelin-mediated signalling in Pseudomonas aeruginosa. Microbiology 153: 1508-1518.
Michel, M.E., C.C. Wen, S.W. Yee, K.M. Giacomini, A. Hamdoun, and S.C.T. Nicklisch. (2023). TICBase: Integrated Resource for Data on Drug and Environmental Chemical Interactions with Mammalian Drug Transporters. Clin Pharmacol Ther 114: 1293-1303.
Miethke, M., S. Schmidt, and M.A. Marahiel. (2008). The major facilitator superfamily-type transporter YmfE and the multidrug-efflux activator Mta mediate bacillibactin secretion in Bacillus subtilis. J. Bacteriol. 190: 5143-5152.
Miller, A.J., X. Fan, M. Orsel, S.J. Smith, and D.M. Wells. (2007). Nitrate transport and signalling. J Exp Bot 58: 2297-306.
Miura, D., N. Anzai, P. Jutabha, S. Chanluang, X. He, T. Fukutomi, and H. Endou. (2011). Human urate transporter 1 (hURAT1) mediates the transport of orotate. J. Physiol. Sci 61: 253-257.
Miyaji, T., T. Kuromori, Y. Takeuchi, N. Yamaji, K. Yokosho, A. Shimazawa, E. Sugimoto, H. Omote, J.F. Ma, K. Shinozaki, and Y. Moriyama. (2015). AtPHT4;4 is a chloroplast-localized ascorbate transporter in Arabidopsis. Nat Commun 6: 5928.
Monte, J.C., M.A. Nagle, S.A. Eraly, and S.K. Nigam. (2004). Identification of a novel murine organic anion transporter family member, OAT6, expressed in olfactory mucosa. Biochem. Biophys. Res. Commun. 323: 429-436.
Montel-Hagen, A., S. Kinet, N. Manel, C. Mongellaz, R. Prohaska, J.L. Battini, J. Delaunay, M. Sitbon, and N. Taylor. (2008). Erythrocyte Glut1 triggers dehydroascorbic acid uptake in mammals unable to synthesize vitamin C. Cell 132: 1039-1048.
Moore, R.E., Y. Kim, and C.C. Philpott. (2003). The mechanism of ferrichrome transport through Arn1p and its metabolism in Saccharomyces cerevisiae. Proc. Natl. Acad. Sci. USA 100: 5664-5669.
Mor, A.L., T.W. Kaminski, M. Karbowska, and D. Pawlak. (2018). New insight into organic anion transporters from the perspective of potentially important interactions and drugs toxicity. J. Physiol. Pharmacol 69:.
Moraes, T.F. and R.A. Reithmeier. (2012). Membrane transport metabolons. Biochim. Biophys. Acta. 1818: 2687-2706.
Moraleda-Muñoz, A., J. Pérez, A.L. Extremera, and J. Muñoz-Dorado. (2010). Differential regulation of six heavy metal efflux systems in the response of Myxococcus xanthus to copper. Appl. Environ. Microbiol. 76: 6069-6076.
Morin, P., C. Sagné, and B. Gasnier. (2004). Functional characterization of wild-type and mutant human sialin. EMBO. J. 23: 4560-4570.
Morishita, M. and J. Engebrecht. (2008). Sorting signals within the Saccharomyces cerevisiae sporulation-specific dityrosine transporter, Dtr1p, C terminus promote Golgi-to-prospore membrane transport. Eukaryot. Cell. 7: 1674-1684.
Morrice, N., S. Vainio, K. Mikkola, L. van Aalten, J.R. Gallagher, M.L.J. Ashford, A.D. McNeilly, R.J. McCrimmon, A. Grosfeld, P. Serradas, J. Koffert, E.R. Pearson, P. Nuutila, and C. Sutherland. (2023). Metformin increases the uptake of glucose into the gut from the circulation in high-fat diet-fed male mice, which is enhanced by a reduction in whole-body Slc2a2 expression. Mol Metab 77: 101807. [Epub: Ahead of Print]
Moschen I., Broer A., Galic S., Lang F. and Broer S. (2012). Significance of short chain fatty acid transport by members of the monocarboxylate transporter family (MCT). Neurochem Res. 37(11):2562-8.
Mueckler, M. and C. Makepeace. (2004). Analysis of transmembrane segment 8 of the GLUT1 glucose transporter by cysteine-scanning mutagenesis and substituted cysteine accessibility. J. Biol. Chem. 279: 10494-10499.
Mueckler, M. and C. Makepeace. (2009). Model of the exofacial substrate-binding site and helical folding of the human Glut1 glucose transporter based on scanning mutagenesis. Biochemistry 48: 5934-5942.
Murphy, P.J., S.P. Trenz, W. Grzemski, F.J. De Bruijn, and J. Schell. (1993). The Rhizobium meliloti rhizopine mos locus is a mosaic structure facilitating its symbiotic regulation. J. Bacteriol. 175: 5193-5204.
Naem, A.A.A., M.N. Al-Terehi, F.A. Ghafil, F.S. Ataya, G.E. Batiha, A. Alexiou, M. Papadakis, N.N. Welson, and N.R. Hadi. (2024). The Influence of OCT3 and MATE2 Genetic Polymorphisms in Poor Response to Metformin in Type 2 Diabetes Mellitus. Endocrinol Diabetes Metab 7: e486.
Naftalin, R.J. (2008). Osmotic water transport with glucose in GLUT2 and SGLT. Biophys. J. 94: 3912-3923.
Nagakubo, S., K. Nishino, T. Hirata, and A. Yamaguchi. (2002). The putative response regulator BaeR stimulates multidrug resistance of Escherichia coli via a novel multidrug exporter system, MdtABC. J. Bacteriol. 184: 4161-4167.
Nagarathinam, K., F. Jaenecke, Y. Nakada-Nakura, Y. Hotta, K. Liu, S. Iwata, M.T. Stubbs, N. Nomura, and M. Tanabe. (2017). The multidrug-resistance transporter MdfA from Escherichia coli: crystallization and X-ray diffraction analysis. Acta Crystallogr F Struct Biol Commun 73: 423-430.
Naidu, V., B. Shah, C. Maher, I.T. Paulsen, and K.A. Hassan. (2023). AadT, a new weapon in fight against antibiotics. Microbiology (Reading) 169:.
Nair, A.V., H. Singh, S. Raturi, A. Neuberger, Z. Tong, N. Ding, K. Agboh, and H.W. van Veen. (2016). Relocation of active site carboxylates in major facilitator superfamily multidrug transporter LmrP reveals plasticity in proton interactions. Sci Rep 6: 38052.
Nakano, Y., K. Fujitani, J. Kurihara, J. Ragan, K. Usui-Aoki, L. Shimoda, T. Lukacsovich, K. Suzuki, M. Sezaki, Y. Sano, R. Ueda, W. Awano, M. Kaneda, M. Umeda, and D. Yamamoto. (2001). Mutations in the novel membrane protein spinster interfere with programmed cell death and cause neural degeneration in Drosophila melanogaster. Mol. Cell. Biol. 21: 3775-3788.
Nakata, T., T. Matsui, K. Kobayashi, Y. Kobayashi, and N. Anzai. (2013). Organic cation transporter 2 (SLC22A2), a low-affinity and high-capacity choline transporter, is preferentially enriched on synaptic vesicles in cholinergic neurons. Neuroscience 252: 212-221.
Nakayama, Y., N. Mukai, G. Kreitzer, P. Patwari, and J. Yoshioka. (2022). Interaction of ARRDC4 With GLUT1 Mediates Metabolic Stress in the Ischemic Heart. Circ Res 131: 510-527.
Nancolas, B., R.B. Sessions, and A.P. Halestrap. (2015). Identification of key binding site residues of MCT1 for AR-C155858 reveals the molecular basis of its isoform selectivity. Biochem. J. 466: 177-188.
Naseer, N., J.A. Shapiro, and M. Chander. (2014). RNA-Seq analysis reveals a six-gene SoxR regulon in Streptomyces coelicolor. PLoS One 9: e106181.
Naula, C.M., F.M. Logan, P.E. Wong, M.P. Barrett, and R.J. Burchmore. (2010). A glucose transporter can mediate ribose uptake: definition of residues that confer substrate specificity in a sugar transporter. J. Biol. Chem. 285: 29721-29728.
Nazish, I., A. Mamais, A. Mallach, C. Bettencourt, A. Kaganovich, T. Warner, J. Hardy, P.A. Lewis, J. Pocock, M.R. Cookson, and R. Bandopadhyay. (2023). Differential LRRK2 signalling and gene expression in WT-LRRK2 and G2019S-LRRK2 mouse microglia treated with zymosan and MLi2. bioRxiv.
Nałęcz, K.A. and M.J. Nałęcz. (2017). [Carnitine - mitochondria and beyond]. Postepy Biochem 62: 85-93.
Nele Bourgeois, M.A., S.L. Van Herck, P. Vancamp, J. Delbaere, C. Zevenbergen, S. Kersseboom, V.M. Darras, and T.J. Visser. (2016). CHARACTERIZATION OF CHICKEN THYROID HORMONE TRANSPORTERS. Endocrinology en20152025. [Epub: Ahead of Print]
Nemoz, G., J. Robert-Baudouy, and F. Stoeber. (1976). Physiological and genetic regulation of the aldohexuronate transport system in Escherichia coli. J. Bacteriol. 127: 706-718.
Nesper, J., A. Brosig, P. Ringler, G.J. Patel, S.A. Müller, J.H. Kleinschmidt, W. Boos, K. Diederichs, and W. Welte. (2008). Omp85(Tt) from Thermus thermophilus HB27: an ancestral type of the Omp85 protein family. J. Bacteriol. 190: 4568-4575.
Ng, T.S., S.Y. Chew, P. Rangasamy, M.N. Mohd Desa, D. Sandai, P.P. Chong, and L.T. Than. (2015). SNF3 as High Affinity Glucose Sensor and Its Function in Supporting the Viability of Candida glabrata under Glucose-Limited Environment. Front Microbiol 6: 1334.
Nguyen, A.Q., J. Schneider, and V.F. Wendisch. (2015). Elimination of polyamine N-acetylation and regulatory engineering improved putrescine production by Corynebacterium glutamicum. J Biotechnol 201: 75-85.
Nichols, N.N. and C.S. Harwood. (1997). PcaK, a high-affinity permease for the aromatic compounds 4-hydroxybenzoate and protocatechuate from Pseudomonas putida. J. Bacteriol. 179: 5056-5061.
Nigam, S.K. (2015). What do drug transporters really do? Nat Rev Drug Discov 14: 29-44.
Nijnik, A., S. Clare, C. Hale, J. Chen, C. Raisen, L. Mottram, M. Lucas, J. Estabel, E. Ryder, H. Adissu, , N.C. Adams, R. Ramirez-Solis, J.K. White, K.P. Steel, G. Dougan, and R.E. Hancock. (2012). The role of sphingosine-1-phosphate transporter Spns2 in immune system function. J Immunol 189: 102-111.
Nilsson, D., M. Pettersson, P. Gustavsson, A. Förster, W. Hofmeister, J. Wincent, V. Zachariadis, B.M. Anderlid, A. Nordgren, O. Mäkitie, V. Wirta, M. Käller, F. Vezzi, J.R. Lupski, M. Nordenskjöld, E.S. Lundberg, C.M.B. Carvalho, and A. Lindstrand. (2017). Whole-Genome Sequencing of Cytogenetically Balanced Chromosome Translocations Identifies Potentially Pathological Gene Disruptions and Highlights the Importance of Microhomology in the Mechanism of Formation. Hum Mutat 38: 180-192.
Nishino, K. and A. Yamaguchi. (2001). Analysis of a complete library of putative drug transporter genes in Escherichia coli. J. Bacteriol. 183: 5803-5812.
Niu, C., G.A. Payne, and C.P. Woloshuk. (2016). Involvement of FST1 from Fusarium verticillioides in virulence and transport of inositol. Mol Plant Pathol. [Epub: Ahead of Print]
Niu, Y., R. Liu, C. Guan, Y. Zhang, Z. Chen, S. Hoerer, H. Nar, and L. Chen. (2021). Structural basis of inhibition of the human SGLT2-MAP17 glucose transporter. Nature. [Epub: Ahead of Print]
Nobre, A., C. Lucas, and C. Leão. (1999). Transport and utilization of hexoses and pentoses in the halotolerant yeast Debaryomyces hansenii. Appl. Environ. Microbiol. 65: 3594-3598.
Nomura N., Verdon G., Kang HJ., Shimamura T., Nomura Y., Sonoda Y., Hussien SA., Qureshi AA., Coincon M., Sato Y., Abe H., Nakada-Nakura Y., Hino T., Arakawa T., Kusano-Arai O., Iwanari H., Murata T., Kobayashi T., Hamakubo T., Kasahara M., Iwata S. and Drew D. (2015). Structure and mechanism of the mammalian fructose transporter GLUT5. Nature. 526(7573):397-401.
Norholm, M.H., H.H. Nour-Eldin, P. Brodersen, J. Mundy, and B.A. Halkier. (2006). Expression of the Arabidopsis high-affinity hexose transporter STP13 correlates with programmed cell death. FEBS Lett. 17: 2381-2387.
Normant, V., A. Brault, M. Avino, T. Mourer, T. Vahsen, J. Beaudoin, and S. Labbé. (2020). Hemeprotein Tpx1 interacts with cell-surface heme transporter Str3 in Schizosaccharomyces pombe. Mol. Microbiol. [Epub: Ahead of Print]
Notariale, R., E. Längst, P. Perrone, D. Crettaz, M. Prudent, and C. Manna. (2022). Effect of Mercury on Membrane Proteins, Anionic Transport and Cell Morphology in Human Erythrocytes. Cell Physiol Biochem 56: 500-513.
Nunvar, J., A.M. Hogan, S. Buroni, S. Savina, V. Makarov, S.T. Cardona, and P. Drevinek. (2019). The Effect of 2-Thiocyanatopyridine Derivative 11026103 on : Resistance Mechanisms and Systemic Impact. Antibiotics (Basel) 8:.
Nygaard, P. and H.H. Saxild. (2005). The purine efflux pump PbuE in Bacillus subtilis modulates expression of the PurR and G-box (XptR) regulons by adjusting the purine base pool size. J. Bacteriol. 187: 791-794.
Nørholm, M.H. and G. Dandanell. (2001). Specificity and topology of the Escherichia coli xanthosine permease, a representative of the NHS subfamily of the major facilitator superfamily. J. Bacteriol. 183: 4900-4904.
Ogasawara, H., S. Ohe, and A. Ishihama. (2015). Role of transcription factor NimR (YeaM) in sensitivity control of Escherichia coli to 2-nitroimidazole. FEMS Microbiol. Lett. 362: 1-8.
Ohki, R. and K. Tateno. (2004). Increased stability of bmr3 mRNA results in a multidrug-resistant phenotype in Bacillus subtilis. J. Bacteriol. 186: 7450-7455.
Ohki, R. and M. Murata. (1997). bmr3, a third multidrug transporter gene of Bacillus subtilis. J. Bacteriol. 179: 1423-1427.
Ojeda, A.M., N.G. Kolmakova, and S.M. Parsons. (2004). Acetylcholine binding site in the vesicular acetylcholine transporter. Biochemistry 43: 11163-11174.
Oku, Y., K. Kurokawa, N. Ichihashi, and K. Sekimizu. (2004). Characterization of the Staphylococcus aureus mprF gene, involved in lysinylation of phosphatidylglycerol. Microbiology 150: 45-51.
Oliveira, I.H.R., H.C.P. Figueiredo, C.P. Rezende, T. Verano-Braga, M.N. Melo-Braga, J.L. Reis Cunha, and H.M. de Andrade. (2020). Assessing the composition of the plasma membrane of Leishmania (Leishmania) infantum and L. (L.) amazonensis using label-free proteomics. Exp Parasitol 218: 107964. [Epub: Ahead of Print]
Oliveira-Tintino, C.D.M., D.F. Muniz, C.R.D.S. Barbosa, R.L.S. Pereira, I.M. Begnini, R.A. Rebelo, L.E.D. Silva, S.L. Mireski, M.C. Nasato, M.I.L. Krautler, P.S. Pereira, J.G.M.D. Costa, F.F.G. Rodrigues, A.M.R. Teixeira, J. Ribeiro-Filho, S.R. Tintino, I.R.A. de Menezes, H.D.M. Coutinho, and T.G.D. Silva. (2021). The 1,8-naphthyridines sulfonamides are NorA efflux pump inhibitors. J Glob Antimicrob Resist 24: 233-240.
Omote, H., T. Miyaji, N. Juge, and Y. Moriyama. (2011). Vesicular neurotransmitter transporter: bioenergetics and regulation of glutamate transport. Biochemistry 50: 5558-5565.
Ostash, I., B. Ostash, A. Luzhetskyy, A. Bechthold, S. Walker, and V. Fedorenko. (2008). Coordination of export and glycosylation of landomycins in Streptomyces cyanogenus S136. FEMS Microbiol. Lett. 285: 195-202.
Ottosson, F., F. Russo, A. Abrahamsson, N. MacSween, J. Courraud, K. Skogstrand, O. Melander, U. Ericson, M. Orho-Melander, A.S. Cohen, J. Grove, P.B. Mortensen, D.M. Hougaard, and M. Ernst. (2024). Unraveling the metabolomic architecture of autism in a large Danish population-based cohort. BMC Med 22: 302.
Ovens, M.J., C. Manoharan, M.C. Wilson, C.M. Murray, and A.P. Halestrap. (2010). The inhibition of monocarboxylate transporter 2 (MCT2) by AR-C155858 is modulated by the associated ancillary protein. Biochem. J. 431: 217-225.
Ozcan, S. and M. Johnston. (1999). Function and regulation of yeast hexose transporters. Microbiol. Mol. Biol. Rev. 63: 554-569.
Ozgür, B., E. Puris, A. Brachner, A. Appelt-Menzel, S. Oerter, V. Balzer, M.R. Holst, R.F. Christiansen, K. Hyldig, S.T. Buckley, M. Kristensen, S. Auriola, A. Jensen, G. Fricker, M.S. Nielsen, W. Neuhaus, and B. Brodin. (2023). Characterization of an iPSC-based barrier model for blood-brain barrier investigations using the SBAD0201 stem cell line. Fluids Barriers CNS 20: 96.
Ozturk, T.N., C. Coumoundouros, D.E. Culham, and J.M. Wood. (2023). Structural Determinants and Functional Significance of Dimerization for Osmosensing Transporter ProP in. Biochemistry 62: 118-133.
Ozturk, T.N., D.E. Culham, L. Tempelhagen, J.M. Wood, and G. Lamoureux. (2020). Salt-Dependent Interactions between the C-Terminal Domain of Osmoregulatory Transporter ProP of and the Lipid Membrane. J Phys Chem B 124: 8209-8220.
Périchon, B., P. Bogaerts, T. Lambert, L. Frangeul, P. Courvalin, and M. Galimand. (2008). Sequence of conjugative plasmid pIP1206 mediating resistance to aminoglycosides by 16S rRNA methylation and to hydrophilic fluoroquinolones by efflux. Antimicrob. Agents Chemother. 52: 2581-2592.
Périchon, B., P. Courvalin, and M. Galimand. (2007). Transferable resistance to aminoglycosides by methylation of G1405 in 16S rRNA and to hydrophilic fluoroquinolones by QepA-mediated efflux in Escherichia coli. Antimicrob. Agents Chemother. 51: 2464-2469.
Packer, M., C.S. Wilcox, and J.M. Testani. (2023). Critical Analysis of the Effects of SGLT2 Inhibitors on Renal Tubular Sodium, Water and Chloride Homeostasis and Their Role in Influencing Heart Failure Outcomes. Circulation 148: 354-372.
Pamp, S.J., M. Gjermansen, H.K. Johansen, and T. Tolker-Nielsen. (2008). Tolerance to the antimicrobial peptide colistin in Pseudomonas aeruginosa biofilms is linked to metabolically active cells, and depends on the pmr and mexAB-oprM genes. Mol. Microbiol. 68: 223-240.
Pan PY., Marrs J. and Ryan TA. (2015). Vesicular glutamate transporter 1 orchestrates recruitment of other synaptic vesicle cargo proteins during synaptic vesicle recycling. J Biol Chem. 290(37):22593-601.
Pan, C.J., S.Y. Chen, H.S. Jun, S.R. Lin, B.C. Mansfield, and J.Y. Chou. (2011). SLC37A1 and SLC37A2 are phosphate-linked, glucose-6-phosphate antiporters. PLoS One 6: e23157.
Pan, W., R.S. Godoy, D.P. Cook, A.L. Scott, C.A. Nurse, and M.G. Jonz. (2022). Single-cell transcriptomic analysis of neuroepithelial cells and other cell types of the gills of zebrafish (Danio rerio) exposed to hypoxia. Sci Rep 12: 10144.
Panja, A.S., A. Sarkar, R. Biswas, B. Bandyopadhyay, and R. Bandopadhyay. (2019). Modification of drug-binding proteins associated with the efflux pump in MDR-MTB in course of evolution: an unraveled clue based on in silico approach. J Antibiot (Tokyo) 72: 282-290.
Pao, S.S., I.T. Paulsen, and M.H. Saier, Jr. (1998). The major facilitator superfamily. Microbiol. Mol. Biol. Rev. 62: 1-32.
Paolini, R., C. Moore, T. Matthyssen, N. Cirillo, M. McCullough, C.S. Farah, H. Botha, T. Yap, and A. Celentano. (2022). Transcriptional regulation of glucose transporters in human oral squamous cell carcinoma cells. J Oral Pathol Med 51: 679-683.
Papakonstantinou, E., D. Vlachakis, T. Thireou, P.G. Vlachoyiannopoulos, and E. Eliopoulos. (2021). A Holistic Evolutionary and 3D Pharmacophore Modelling Study Provides Insights into the Metabolism, Function, and Substrate Selectivity of the Human Monocarboxylate Transporter 4 (hMCT4). Int J Mol Sci 22:.
Parche, S., M. Beleut, E. Rezzonico, D. Jacobs, F. Arigoni, F. Titgemeyer, and I. Jankovic. (2006). Lactose-over-glucose preference in Bifidobacterium longum NCC2705: glcP, encoding a glucose transporter, is subject to lactose repression. J. Bacteriol. 188: 1260-1265.
Park, J.S., S.J. Lee, H.G. Rhie, and H.S. Lee. (2008). Characterization of a chromosomal nickel resistance determinant from Klebsiella oxytoca CCUG 15788. J Microbiol Biotechnol 18: 1040-1043.
Park, J.T. and T. Uehara. (2008). How bacteria consume their own exoskeletons (turnover and recycling of cell wall peptidoglycan). Microbiol. Mol. Biol. Rev. 72: 211-27, table of contents.
Park, J.T., D. Raychaudhuri, H. Li, S. Normark, and D. Mengin-Lecreulx. (1998). MppA, a periplasmic binding protein essential for import of the bacterial cell wall peptide L-alanyl-γ-D-glutamyl-meso-diaminopimelate. J. Bacteriol. 180: 1215-1223.
Park, S.J., C.P. Smith, R.R. Wilbur, C.P. Cain, S.R. Kallu, S. Valasapalli, A. Sahoo, M.R. Guda, A.J. Tsung, and K.K. Velpula. (2018). An overview of MCT1 and MCT4 in GBM: small molecule transporters with large implications. Am J Cancer Res 8: 1967-1976.
Park, T.J., J. Reznick, B.L. Peterson, G. Blass, D. Omerbašić, N.C. Bennett, P.H.J.L. Kuich, C. Zasada, B.M. Browe, W. Hamann, D.T. Applegate, M.H. Radke, T. Kosten, H. Lutermann, V. Gavaghan, O. Eigenbrod, V. Bégay, V.G. Amoroso, V. Govind, R.D. Minshall, E.S.J. Smith, J. Larson, M. Gotthardt, S. Kempa, and G.R. Lewin. (2017). Fructose-driven glycolysis supports anoxia resistance in the naked mole-rat. Science 356: 307-311.
Pascual, J.M., D. Wang, R. Yang, L. Shi, H. Yang, and D.C. De Vivo. (2008). Structural Signatures and Membrane Helix 4 in GLUT1: INFERENCES FROM HUMAN BLOOD-BRAIN GLUCOSE TRANSPORT MUTANTS. J. Biol. Chem. 283: 16732-16742.
Patching, S.G., G. Psakis, S.A. Baldwin, J. Baldwin, P.J. Henderson, and D.A. Middleton. (2008). Relative substrate affinities of wild-type and mutant forms of the Escherichia coli sugar transporter GalP determined by solid-state NMR. Mol. Membr. Biol. 25: 474-484.
Patching, S.G., S.A. Baldwin, A.D. Baldwin, J.D. Young, M.P. Gallagher, P.J. Henderson, and R.B. Herbert. (2005). The nucleoside transport proteins, NupC and NupG, from Escherichia coli: specific structural motifs necessary for the binding of ligands. Org Biomol Chem 3: 462-470.
Patel, N., H. Alkuraya, S.S. Alzahrani, S.R. Nowailaty, M.Z. Seidahmed, A. Alhemidan, T. Ben-Omran, N.G. Ghazi, A. Al-Aqeel, M. Al-Owain, H.I. Alzaidan, E. Faqeih, W. Kurdi, Z. Rahbeeni, N. Ibrahim, F. Abdulwahab, M. Hashem, R. Shaheen, M. Abouelhoda, D. Monies, A.O. Khan, M.A. Aldahmesh, and F.S. Alkuraya. (2018). Mutations in known disease genes account for the majority of autosomal recessive retinal dystrophies. Clin Genet 94: 554-563.
Patrick PS., Lyons SK., Rodrigues TB. and Brindle KM. (2014). Oatp1 enhances bioluminescence by acting as a plasma membrane transporter for D-luciferin. Mol Imaging Biol. 16(5):626-34.
Paul, S., K.O. Alegre, S.R. Holdsworth, M. Rice, J.A. Brown, P. McVeigh, S.M. Kelly, and C.J. Law. (2014). A single-component multidrug transporter of the major facilitator superfamily is part of a network that protects Escherichia coli from bile salt stress. Mol. Microbiol. 92: 872-884.
Paulsen, I.T., M.H. Brown, and R.A. Skurray. (1996). Proton-dependent multidrug efflux systems. Microbiol. Rev. 60: 575-608.
Paulsen, I.T., S. Chauvaux, P. Choi, and M.H. Saier, Jr. (1998). Characterization of glucose-specific catabolite repression-resistant mutants of Bacillus subtilis: identification of a novel hexose:H+ symporter. J. Bacteriol. 180: 498-504.
Paulsen, P.A., T.F. Custódio, and B.P. Pedersen. (2019). Crystal structure of the plant symporter STP10 illuminates sugar uptake mechanism in monosaccharide transporter superfamily. Nat Commun 10: 407.
Pavón, L.R., F. Lundh, B. Lundin, A. Mishra, B.L. Persson, and C. Spetea. (2008). Arabidopsis ANTR1 is a thylakoid Na+-dependent phosphate transporter: functional characterization in Escherichia coli. J. Biol. Chem. 283: 13520-13527.
Pearson, S.M., A.G. Griffiths, P. Maclean, A.C. Larking, S.W. Hong, R. Jauregui, P. Miller, C.M. McKenzie, P.J. Lockhart, J.A. Tate, J.L. Ford, and M.J. Faville. (2022). Outlier analyses and genome-wide association study identify and as candidate genes for foliar water-soluble carbohydrate accumulation in. Front Plant Sci 13: 1095359.
Pedersen, B.P., H. Kumar, A.B. Waight, A.J. Risenmay, Z. Roe-Zurz, B.H. Chau, A. Schlessinger, M. Bonomi, W. Harries, A. Sali, A.K. Johri, and R.M. Stroud. (2013). Crystal structure of a eukaryotic phosphate transporter. Nature 496: 533-536.